MNXR178170: NARLQ-RXN.c

Reaction: NARL-MONOMER (MNXM588040) + PHOSPHO-NARQ (MNXM680537) = NARQ-MONOMER (MNXM588042) + PHOSPHO-NARL (MNXM680535)
Not balanced or not checked.
Compounds:
- NARL-MONOMER (MNXM588040; seedM:cpd29417)
- PHOSPHO-NARQ (MNXM680537; seedM:cpd29511)
- NARQ-MONOMER (MNXM588042; seedM:cpd29419)
- PHOSPHO-NARL (MNXM680535; seedM:cpd29509)

The same reaction in each source database:
- ModelSEED rxn28026 (NARLQ-RXN.c): NARL-MONOMER + PHOSPHO-NARQ = NARQ-MONOMER + PHOSPHO-NARL
